# thymidylate synthase (Thymidylate synthase, thyA, UniProt P0A884)

Organism: Escherichia coli K-12
EC: 2.1.1.45

## Reactions catalysed
Dihydrofolic acid + 5-Thymidylic acid => 5,10-Methylene-THF + dUMP
dUMP + 5,10-methenyltetrahydrofolate mono-L-glutamate => Dihydrofolic acid + 5-Thymidylic acid

## Function
Involved in thymidylate synthase activity. Provides the sole de novo source of dTMP for DNA biosynthesis. This protein also binds to its mRNA thus repressing its own translation.